manganese oxidation I

Organisms with evidence: Pleurotus eryngii, Pseudomonas putida GB-1
Source: MetaCyc
The source copy stores no step order; order and directions below are inferred from shared metabolites.

Identifier: PWY-6591
Pathway class: Manganese Oxidation
Expected taxonomic range: Fungi; Bacteria

Reaction steps:
1. 2 Mn2+ + 2 H+ + hydrogen peroxide => 2 Mn+3 + 2 H2O (EC 1.11.1.16, 1.11.1.13; MANGANESE-PEROXIDASE-RXN)
   enzyme: manganese peroxidase [Pleurotus eryngii], encoded by vpl1 (Q9UR19), vpl2 (O94753)
2. 4 Mn+3 + oxygen + 6 H2O => 4 MnIVO2 + 12 H+ (RXN-11645)
   enzyme: Mn(III) oxidase [Pseudomonas putida], encoded by mcoA (B0KSN7)

Genes (3): vpl1, vpl2, mcoA
